Target: Interleukin-13 receptor subunit α1
Class: catalytic receptor
Family: IL-2 receptor family
Genes: human IL13RA1; mouse Il13ra1; rat Il13ra1

Ligands:
1. eblasakimab (antibody, binding; pKd 10.6; human)